An enzyme

Reaction:
  formation of a branched isomalto/malto-polysaccharide from branched malto-oligosaccharides

Name of this enzyme: 4,6-alpha-glucanotransferase (linear and branched substrates, branched products)
EC 2.4.1.396
Class: Transferases > Glycosyltransferases > Hexosyltransferases
Systematic name: branched (1->4)-alpha-D-glucan:(1->4)/(1->6)-alpha-D-glucan 6-alpha-D-glucosyltransferase
Also called: gtfB (gene name) (ambiguous); gtfD (gene name)

Comment:
  The enzyme, discovered in several bacterial species, is similar to EC 2.4.1.395, reuteransucrase, yet is not able to act on sucrose. The enzyme, which belongs to the glycoside hydrolase 70 (GH70) family, possesses both hydrolase and transglycosylase activities, cleaving endo alpha(1->4) linkages from the non-reducing end of maltooligosaccharides and adding the resulting oligosaccharides to the non-reducing end of alpha-D-glucan chains that terminate with a residue linked by an alpha-(1->4) linkage, forming an alpha(1->6) linkage. The enzyme is not able to form successive alpha(1->6) linkages. Unlike EC 2.4.1.394, 4,6-alpha-glucanotransferase (linear substrates/linear products), which can only act on linear substrates, this enzyme is able to act on both linear and branched substrates, and can form the branched reuteran type of alpha-glucan.

Orthologs:
  4,6-alpha-glucanotransferase (linear and branched substrates, branched products) (gtfD, K27186)

History:
  EC 2.4.1.396 created 2023

References:
  Gangoiti J et al. The Gram-negative bacterium Azotobacter chroococcum NCIMB 8003 employs a new glycoside hydrolase family 70 4,6-alpha-glucanotransferase enzyme (GtfD) to synthesize a reuteran like polymer from maltodextrins and starch. Biochim Biophys Acta 1860:1224-36 (2016) PMID:26868718
  Gangoiti J et al. Mining novel starch-converting Glycoside Hydrolase 70 enzymes from the Nestle Culture Collection genome database: The Lactobacillus reuteri NCC 2613 GtfB. Sci Rep 7:9947 (2017) PMID:28855510
  Pijning T et al. Insights into Broad-Specificity Starch Modification from the Crystal Structure of Limosilactobacillus Reuteri NCC 2613 4,6-alpha-Glucanotransferase GtfB. J Agric Food Chem 69:13235-13245 (2021) PMID:34708648
